N-glucosylnicotinate metabolism

Organisms with evidence: Petroselinum crispum
Source: PlantCyc 17.0

Reaction steps:
1. UDP-α-D-glucose + nicotinate <=> N-glucosylnicotinate + UDP (EC 2.4.1.196; NICOTINATE-GLUCOSYLTRANSFERASE-RXN)
   enzyme: UDPG:nicotinate N-glucosyltransferase [Petroselinum crispum], gene not recorded; inhibited by p-chloromercuribenzoate, Zn2+. Note: The enzyme catalyzing the convertion of nicotinate to its N-glucosyl conjugate has been partially purified from cell cultures of Petroselinum hortense. N-glucosylnicotinate was proposed to serve as a storage compound supported by the corresponding enzyme activity being present during the entire growth circle and the relatively short half life of about 24 hours. The enzyme, i.e. UDPG:nicotinate N-glucosyltransferase has been shown to promote free reversibility of the reaction indicating a point of regulation for the pyridine nucleotide cycling in plants and highlights the high group-transfer potential of N-glucosylnicotinate.

Identifier: PWY-5388
Pathway class: Nitrogen-Containing Glucoside Biosynthesis
Expected taxonomic range: Magnoliopsida
References: PMID 1124927

Summary:
General background: N-glucosylnicotinate is a compound derived from nicotinic acid and considered as a storage compound that feeds back into the NAD salvage (plants). Nicotinate has been regarded as an important branch point between primary and secondary metabolism as it is precursor and degradation product of the pyridine nucleotide coenzymes NAD and NADP as well as a building block for secondary metabolits, e.g. the pyridine alkaloid trigonelline (trigonelline biosynthesis). N-glycosyl conjugates of nicotinic acid have not been the focus of research and were identified so far only in a few families such as the Asteridae and Rosidae although a broader occurrence may be expected due to their connections to the more ubiquitous present pyridine nucleotide cycle in plants. About the pathway: The enzyme catalyzing the glucosylation of nicotinic acid to form N-glucosylnicotinate is UDPG:nicotinate N-glucosyltransferase. The activity of this enzyme has been found and characterized in parsley (Petroselinum hortense) and shows very narrow substrate specificity towards nicotinate. For activity the tertiary nitrogen atom and a functional group in position 3 of the pyridine ring appears to be vital. The enzyme executes complete free reversibility of the reaction, something which is only found in a few cases with regard to UDPG glucosyltransferases, e.g. [PMID 1124927]. That highlights the high group-potential of N-glucosylnicotinate and points to a possible regulatory function of the catalyzing enzyme as it links to the metabolism of nicotinate. The product of this reaction, i.e. N-glucosylnicotinate is discussed as a true storage compound for the recycling of NAD. The steady production during the growth cycle, the short half-life time of this compound (24 hrs) and the reversibility of the reaction supports this view in contrast to another nicotinate derivative (trigonelline) which demethylation appears to proceed too slowly to meet the demand for nicotinate in the recycling procedure.
